Organism: Mus musculus

Receptors in cell-cell communication lists:
- Epor (Erythropoietin receptor): listed by OmniPath ligrecextra; PMID 10374881
- Ngfr (Tumor necrosis factor receptor superfamily member 16): listed by OmniPath ligrecextra

Ligand: Klk1b24
Protein name: Kallikrein 1-related peptidase b24